Type: synthetic organic

Targets:
fms related receptor tyrosine kinase 1 [FLT1] (inhibitor, inhibition; pIC50 6.8; human; PMID 16321531)
fms related receptor tyrosine kinase 4 [FLT4] (inhibitor, inhibition; pIC50 6.7; human; PMID 12477352)
kinase insert domain receptor [KDR] (inhibitor, inhibition; pIC50 7.7; human; PMID 16321531)
kinase insert domain receptor [KDR] (inhibitor, inhibition; pKd 7.2; human; PMID 22037378)
platelet derived growth factor receptor beta [PDGFRB] (inhibitor, inhibition; pIC50 6.2; human; PMID 10882357)

Ligand: vatalanib